Reaction: N-formimino-L-aspartate iminohydrolase
KEGG reaction R03188

Equation:
N-Formimino-L-aspartate + H2O <=> N-Formyl-L-aspartate + Ammonia

Compounds:
- H2O (C00001, H2O)
- Ammonia (C00014, NH3)
- N-Formyl-L-aspartate (C01044, C5H7NO5)
- N-Formimino-L-aspartate (C03409, C5H8N2O4)

Substrate-product pairs:
- N-Formyl-L-aspartate / N-Formimino-L-aspartate (RC00682)

Pathways:
- Histidine metabolism (map00340)
- Metabolic pathways (map01100)

Enzymes:
- formimidoylaspartate deiminase (EC 3.5.3.5)

Cross-references:
- RHEA: 13664
